CNTN3: pathway-derived functional interactions
Reactome functional interaction network. Organism: Homo sapiens.

CNTN3 is acted on by [catalysis] GPLD1.